transcription factor A, mitochondrial
KEGG ortholog K11830
Symbol: TFAM, MTTFA

## Pathways
* Apelin signaling pathway (map04371)
* Huntington disease (map05016)

## Diseases
* Mitochondrial DNA depletion syndrome (H00469)

## Functional classification
* KEGG Orthology (KO) > Brite Hierarchies > Protein families: genetic information processing > Mitochondrial biogenesis
* Mitochondrial biogenesis > Mitochondrial DNA transcription, translation, and replication factors > Mitochondrial transcription and translation factors > Mitochondrial transcription factors
* Mitochondrial biogenesis > Mitochondrial quality control factors > Regulator of mitochondrial biogenesis > Ubiquitas transcription factors

## Genes in model organisms
* Homo sapiens (human): TFAM
* Mus musculus (house mouse): Tfam
* Drosophila melanogaster (fruit fly): TFAM
* Caenorhabditis elegans (nematode): hmg-5
* Rattus norvegicus (rat): Tfam
* Danio rerio (zebrafish): tfam

## Cross-references
* GO: 0034246

## References
* Parisi MA and Clayton DA. Similarity of human mitochondrial transcription factor 1 to high mobility group proteins. Science 252:965-9 (1991) PMID:2035027
